NCAPD3: pathway-derived functional interactions
Reactome functional interaction network. Organism: Homo sapiens.

NCAPD3 acts on [activation, same complex, shared input] H4C1.
NCAPD3 is acted on by [catalysis] CCNB1, CDK1.
NCAPD3 is functionally linked, without direction, to [same complex, same reaction, shared input] RB1.
NCAPD3 is functionally linked, without direction, to [same complex, shared input] MCPH1, NCAPG2, NCAPH2, PLK1, SET, SMC2, SMC4.